Caption: Metabolic pathway visualization and relative metabolite abundance of Magnolia flower buds. Fold changes (FC) from white to violet flower buds were converted into log2-transformed values (log2FC). A log2FC value range is −2 < log2FC < 2. If log2FC value is higher than zero (indicated in red), metabolite content is higher in violet flower buds than in white flower buds. If log2FC value is less than zero (indicated in green), metabolite content is higher in white flower buds than in violet flower buds.
Paper: Profiles of Essential Oils and Correlations with Phenolic Acids and Primary Metabolites in Flower Buds of Magnolia heptapeta and Magnolia denudata var. purpurascens. Hyejin Hyeon, et al. Molecules. 2022 Jan;27(1):221. PMC8746637, F4
Pathway figure: Profiles of Essential Oils and Correlations with Phenolic Acids and Primary Metabolites in Flower Buds of Magnolia heptapeta and Magnolia denudata var. purpurascens
